pentalenolactone biosynthesis (MetaCyc pathway; reactions matched in BKMS-react)

- pentalenene synthase (EC 4.2.3.7): (2E,6E)-farnesyl diphosphate = pentalenene + diphosphate
   note: natural substrates
   ids: KEGG R02305; MetaCyc PENTALENENE-SYNTHASE-RXN; BRENDA BR48354
- pentalenene oxygenase (EC 1.14.15.32); no enzyme assigned: pentalenene + 2 reduced ferredoxin [iron-sulfur] cluster + 2 H+ + O2 = pentalen-13-ol + 2 oxidized ferredoxin [iron-sulfur] cluster + H2O
   note: A heme-thiolate protein (P-450). The enzyme is involved in the biosynthesis of |FRAME: CPD-13619| and related antibiotics.; natural substrates, generic, protein
   ids: MetaCyc RXN-12649; BRENDA BR49820
- no enzyme assigned; pentalenene oxygenase (EC 1.14.15.32): pentalen-13-ol + 2 reduced ferredoxin [iron-sulfur] cluster + 2 H+ + O2 = pentalen-13-al + 2 oxidized ferredoxin [iron-sulfur] cluster + 2 H2O
   note: A heme-thiolate protein (P-450). The enzyme is involved in the biosynthesis of |FRAME: CPD-13619| and related antibiotics.; natural substrates, generic, protein
   ids: MetaCyc RXN-12650; BRENDA BR49821
-  (EC 1.14.15): pentalen-13-al + reduced ferredoxin [iron-sulfur] cluster + dioxygen + H+ = 1-deoxypentalenate + oxidized ferredoxin [iron-sulfur] cluster + H2O
   note: natural substrates, generic, protein
   ids: MetaCyc RXN-12652
- pentalenolactone synthase (EC 1.14.19.8): pentalenolactone F + O2 + 2 reduced ferredoxin + 2 H+ = pentalenolactone + 2 oxidized ferredoxin + 2 H2O
   note: natural substrates, generic, protein
   ids: MetaCyc RXN-12653; BRENDA BR50241
- 1-deoxypentalenic acid 11beta-hydroxylase (EC 1.14.11.35): 1-deoxypentalenate + 2-oxoglutarate + O2 = 1-deoxy-11beta-hydroxypentalenate + succinate + CO2
   note: natural substrates
   ids: MetaCyc RXN-12651; BRENDA BR50257
- no enzyme assigned; pentalenolactone F synthase (EC 1.14.11.36): pentalenolactone D + 2-oxoglutarate + O2 = pentalenolactone E + succinate + CO2 + H2O
   note: natural substrates
   ids: MetaCyc RXN-12660; BRENDA BR50259
-  (EC 1.14.11); pentalenolactone F synthase (EC 1.14.11.36): pentalenolactone E + 2-oxoglutarate + O2 = pentalenolactone F + succinate + CO2
   note: natural substrates
   ids: MetaCyc RXN-12655; BRENDA BR50260
- 1-deoxy-11beta-hydroxypentalenate dehydrogenase (EC 1.1.1.340): 1-deoxy-11beta-hydroxypentalenate + NAD+ = 1-deoxy-11-oxopentalenate + NADH + H+
   note: natural substrates
   ids: MetaCyc RXN-12658; BRENDA BR50233
- pentalenolactone D synthase (EC 1.14.13.170): 1-deoxy-11-oxopentalenate + NADPH + H+ + O2 = pentalenolactone D + NADP+ + H2O
   note: natural substrates
   ids: MetaCyc RXN-12654; BRENDA BR50265
Gene names in square brackets are Swiss-Prot proteins with that EC number.